RHEA:30295: pyruvate kinase

Enzyme classification: EC 2.7.1.40, pyruvate kinase
Equation: GTP + pyruvate = phosphoenolpyruvate + GDP + H(+)
Left side:
- GTP [GTP(4−)]: CHEBI:37565; formula C10H12N5O14P3, charge -4; SMILES Nc1nc2c(ncn2[C@@H]2O[C@H](COP(=O)([O-])OP(=O)([O-])OP(=O)([O-])[O-])[C@@H](O)[C@H]2O)c(=O)[nH]1
- pyruvate: CHEBI:15361; formula C3H3O3, charge -1; SMILES CC(=O)C(=O)[O-]
Right side:
- phosphoenolpyruvate [phosphonatoenolpyruvate]: CHEBI:58702; formula C3H2O6P, charge -3; SMILES C=C(OP(=O)([O-])[O-])C(=O)[O-]
- GDP [GDP(3−)]: CHEBI:58189; formula C10H12N5O11P2, charge -3; SMILES Nc1nc2c(ncn2[C@@H]2O[C@H](COP(=O)([O-])OP(=O)([O-])[O-])[C@@H](O)[C@H]2O)c(=O)[nH]1
- H(+) [hydron]: CHEBI:15378; formula H, charge 1; SMILES [H+]
Reaction SMILES (left to right): NC1=NC2=C(N=CN2[C@@H]2O[C@H](COP(=O)([O-])OP(=O)([O-])OP(=O)([O-])[O-])[C@@H](O)[C@H]2O)C(=O)N1.CC(=O)C(=O)[O-]>>C=C(OP(=O)([O-])[O-])C(=O)[O-].NC1=NC2=C(N=CN2[C@@H]2O[C@H](COP(=O)([O-])OP(=O)([O-])[O-])[C@@H](O)[C@H]2O)C(=O)N1.[H+]
Status: approved, chemically balanced.
Cross-references: MetaCyc RXN-14117; KEGG R00430
Specific form of: a ribonucleoside 5'-triphosphate + pyruvate = a ribonucleoside 5'-diphosphate + phosphoenolpyruvate + H(+) (RHEA:56960)

Literature: PMID:11994161, PMID:11104698, PMID:14389299, PMID:10983413, PMID:13618030, PMID:14907737, PMID:39009072
